# Paramethadione
KEGG compound C07411

[Properties]
  Formula: C7H11NO3
  Exact mass: 157.0739
  Mol weight: 157.17

[Comment]
  Same as: D00495

[Cross-references]
  CAS: 115-67-3
  PubChem: 9615
  ChEBI: 7921
  NIKKAJI: J5.271J
